Interleukin-4 and Interleukin-13 signaling (part 2 of 2)

Organism: Homo sapiens
Source: Reactome R-HSA-6785807; GO: cytokine-mediated signaling pathway (GO:0019221)

Parent pathway: Signaling by Interleukins

Steps, following the curated links (steps without a link are placed after those that make their inputs), 47 in all:

(42) IL13 binds IL13RA2
IL13RA2 + IL13 → IL13:IL13RA2
Compartment: extracellular region
Interleukin-13 receptor alpha 2 (IL13RA2), sometimes called Interleukin-13 binding protein (IL13BP) is a high affinity receptor for IL13 (Kd = 250 pmol/L) but is not sufficient to render cells responsive to IL13, even in the presence of IL4R (Donaldson et al. 1998). It is reported to exist in soluble form (Zhang et al. 1997); overexpression reduces STAT6 signaling (Kawakami et al. 2001). Its function may be to prevent IL13 signaling via the functional IL4R:IL13RA1 cell surface receptor. IL13BP is overexpressed in some human cancers and enhances cell invasion (Joshi & Puri 2012).
Where:
  IL13:IL13RA2 = complex of IL13RA2, IL13
Evidence (PubMed): 8663118, 21858811, 11313257, 9725226, 9083087

(43) Expression of HMOX1
HMOX1 gene [nucleoplasm] → HMOX1 [endoplasmic reticulum membrane]
Activated by: IL4, IL13 [extracellular region]
In human peripheral blood monocytes Interleukin-4 (IL4) and IL13 significantly upregulate the levels of proteins involved in inflammatory resolution, including the ER membrane protein 15-lipoxygenase (ALOX15) (Chaitidis et al. 2005).
Where:
  IL4, IL13 = any of IL13, IL4
Evidence (PubMed): 15869882

(44) Expression of IL13-downregulated extracellular proteins
IL13-downregulated genes for extracellular proteins [nucleoplasm] → IL13-downregulated proteins [extracellular region]
Inhibited by: IL13 [extracellular region]
IL13 inhibits monocyte and macrophage production of Interleukin-1 (IL1), IL6, IL8, Tumor necrosis factor (TNF) and IL12 (de Vries et al. 1998), through a mechanism that partially involves suppression of Nuclear factor NF-kappa-B.
Where:
  IL13-downregulated genes for extracellular proteins = any of TNF gene, IL1A gene, IL1B gene, IL12A gene, IL12B gene
  IL13-downregulated proteins = any of TNF(77-233), Interleukin-1, IL12
  Interleukin-1 = any of Myr82K-Myr83K-IL1A, IL1B
  Myr82K-Myr83K-IL1A: with N6-myristoyl-L-lysine at 82, N6-myristoyl-L-lysine at 83
  IL12 = complex of IL12A, IL12B
Evidence (PubMed): 9723655

(45) Expression of HSPA8, ALOX15
HSPA8 gene, ALOX15 gene [nucleoplasm] → HSPA8, ALOX15 [cytosol]
Activated by: IL4, IL13 [extracellular region]
In human peripheral blood monocytes Interleukin-4 (IL4) and IL13 significantly upregulate the levels of proteins involved in inflammatory resolution including the cytoplasmic proteins 15-lipoxygenase (ALOX15) and heat shock protein 8 (HSP8) (Chaitidis et al. 2005, Yakubenko et al. 2011).
Where:
  HSPA8 gene, ALOX15 gene = any of ALOX15 gene, HSPA8 gene
  HSPA8, ALOX15 = any of ALOX15, HSPA8(2-646)
Evidence (PubMed): 15869882, 23124025, 21252155

(46) Expression of CD36
CD36 gene [nucleoplasm] → 4xPalmC-CD36 [plasma membrane]
Activated by: IL4, IL13 [extracellular region]
In human peripheral blood monocytes Interleukin-4 (IL4) and IL13 significantly upregulates the levels of proteins involved in inflammatory resolution including the cell surface protein CD36 (Berry et al. 2007).
Where:
  4xPalmC-CD36: with S-palmitoyl-L-cysteine at 3, S-palmitoyl-L-cysteine at 464, S-palmitoyl-L-cysteine at 466, S-palmitoyl-L-cysteine at 7
Evidence (PubMed): 17458857

(47) Expression of IL4,IL13-downregulated extracellular genes
IL4,IL13-downregulated genes for extracellular proteins [nucleoplasm] → IL4,IL13-downregulated extracellular proteins [extracellular region]
Inhibited by: IL4, IL13 [extracellular region]
In human peripheral blood, monocytes Interleukin-4 (IL4) and Interleukin-13 significantly downregulate the expression of classical proinflammatory signal transducers, such as Interleukin-1 (IL1), Interleukin-6, Interleukin-8, Interleukin-18, C-C motif chemokine 2 (CCL2) and Tumor necrosis factor (TNF). Expression of Prostaglandin G/H synthase 2 (PTGS2, COX2) and Arachidonate 5-lipoxygenase (ALOX5), enzymes involved in the biosynthesis of the proinflammatory eicosanoids, is also attenuated (Chatidis et al. 2005).
This is a black box event because the mechanism of gene regulation is not fully defined.
Where:
  IL4,IL13-downregulated genes for extracellular proteins = any of IL1A gene, IL1B gene, TNF gene, IL6 gene, CCL2 gene, IL8 gene (CXCL8)
  IL4,IL13-downregulated extracellular proteins = any of Myr82K-Myr83K-IL1A, IL1B, IL6, IL8 (CXCL8), CCL2, TNF(77-233)
Evidence (PubMed): 15869882

Genes (112): ADAMTSL4-AS1, AKT1, ALOX15, ALOX5, ANXA1, BATF, BCL2, BCL2L1, BCL6, BIRC5, CCL11, CCL2, CCL22, CCND1, CD36, CDKN1A, CEBPD, COL1A2, CXCL8, F13A1, FASLG, FCER2, FGF2, FN1, FOS, FOXO1, FOXO3, FSCN1, GATA3, HGF, HIF1A, HMOX1, HSP90AA1, HSP90B1, HSPA8, ICAM1, IGHE, IGHG1, IGHG4, IL10, IL12A, IL12B, IL13, IL13RA1, IL13RA2, IL17A, IL17F, IL18, IL1A, IL1B, IL23A, IL23R, IL2RG, IL4, IL4R, IL6, IL6R, IRF4, ITGAM, ITGAX, ITGB1, ITGB2, JAK1, JAK2, JAK3, JUNB, LAMA5, LBP, LCN2, LIF, MAOA, MCL1, MMP1, MMP2, MMP3, MMP9, MUC1, MYC, NANOG, NDN, NOS2, OPRD1, OPRM1, OSM, PIK3R1, PIM1, POMC, POU2F1, PTGS2, RHOU, RORA, RORC, S1PR1, SAA1, SOCS1, SOCS3, SOCS5, SOX2, STAT1, STAT3, STAT6, TGFB1, TIMP1, TNF, TNFRSF1B, TP53, TWIST1, TYK2, VCAM1, VEGFA, VIM, ZEB1